Curated chemical-gene interactions, Comparative Toxicogenomics Database
Organism: Salmo salar

Effects on cell and tissue processes:
- [Dichlorodiphenyl Dichloroethylene affects lipid metabolic process] which results in increased abundance of the compound, in Hepatocytes, Cells, Cultured (PMID 29148584)
- [Glyphosate results in decreased regulation of cellular metabolic process] which results in increased abundance of the compound, in Hepatocytes (PMID 35429611)
- [Arachidonic Acid affects unsaturated fatty acid biosynthetic process] which results in decreased abundance of the compound, in Hepatocytes (PMID 31536758)
- [[Chlorpyrifos co-treated with Arachidonic Acid] affects unsaturated fatty acid biosynthetic process] which results in decreased abundance of the compound, in Hepatocytes (PMID 31536758)
- [[Chlorpyrifos co-treated with Eicosapentaenoic Acid] affects unsaturated fatty acid biosynthetic process] which results in decreased abundance of the compound, in Hepatocytes (PMID 31536758)
- [[Chlorpyrifos co-treated with Eicosapentaenoic Acid co-treated with Arachidonic Acid] affects unsaturated fatty acid biosynthetic process] which results in decreased abundance of the compound, in Hepatocytes (PMID 31536758)
- [Chlorpyrifos results in decreased unsaturated fatty acid biosynthetic process] which results in decreased abundance of the compound, in Hepatocytes (PMID 31536758)

Compound: Docosahexaenoic Acids (MeSH D004281)
